acyl-coenzyme A thioesterase THEM5
KEGG ortholog K22554
Symbol: THEM5
EC: 3.1.2.2

[Reactions catalysed]
Long-chain acyl-CoA + H2O <=> Long-chain fatty acid + CoA (R09450)

[Pathways]
Fatty acid elongation (map00062)
Metabolic pathways (map01100)
Biosynthesis of secondary metabolites (map01110)

[Functional classification]
Enzymes > 3. Hydrolases > 3.1  Acting on ester bonds > 3.1.2  Thioester hydrolases > 3.1.2.2  palmitoyl-CoA hydrolase

[Genes in model organisms]
Homo sapiens (human): THEM5
Mus musculus (house mouse): Them5
Rattus norvegicus (rat): Them5

[Cross-references]
GO: 0052816

[References]
Zhuravleva E et al. Acyl coenzyme A thioesterase Them5/Acot15 is involved in cardiolipin remodeling and fatty liver development. Mol Cell Biol 32:2685-97 (2012) doi:10.1128/MCB.00312-12
